# E3 ubiquitin-protein ligase ZNRF4
KEGG ortholog K15715
Symbol: ZNRF4
EC: 2.3.2.27

Functional classification
* KEGG Orthology (KO) > Brite Hierarchies > Protein families: genetic information processing > Ubiquitin system
* Enzymes > 2. Transferases > 2.3  Acyltransferases > 2.3.2  Aminoacyltransferases > 2.3.2.27  RING-type E3 ubiquitin transferase
* Ubiquitin system > Ubiquitin ligases (E3) > Single Ring-finger type E3 > Other single Ring-finger type E3

Genes in model organisms
* Homo sapiens (human): ZNRF4
* Mus musculus (house mouse): Znrf4
* Rattus norvegicus (rat): Znrf4

References
* Neutzner A et al. A systematic search for endoplasmic reticulum (ER) membrane-associated RING finger proteins identifies Nixin/ZNRF4 as a regulator of calnexin stability and ER homeostasis. J Biol Chem 286:8633-43 (2011) doi:10.1074/jbc.M110.197459
